ModelSEED biochemistry: EC 1.14.-

137 reactions.

R_ascorbate_acceptor_oxidoreductase (rxn00447): 2 H+ + Ascorbate radical => L-Ascorbate. EC 1.14.-.-; not balanced as written (CI:1)
R04257 (rxn02968): Resveratrol => Piceatannol. EC 1.14.-.-; KEGG R04257; not balanced as written (MI:O:1)
R05265 (rxn03577): O2 + 4 H+ + 4-Nitrocatechol => H2O + Nitrite + Hydroxyquinol. EC 1.14.-.-; KEGG R05265; not balanced as written (CI:-4)
R05270 (rxn03582): O2 + 6-Deoxyerythronolide B <=> Erythronolide B. EC 1.14.-.-; KEGG R05270; not balanced as written (MI:O:-1)
RXN-2482.c (rxn03723): 2 NADH + O2 + Fluorene => 2 NAD + (+)-(1R,2S)-cis-3,4-Dihydroxy-3,4-dihyd. EC 1.14.-.-, 1.14.12.12; MetaCyc RXN-2482; not balanced as written (CI:2)
cytochrome P450, putative (rxn04267): O2 + 2 H+ + alpha-Pinene => H2O + Pinocarveol. EC 1.14.-.-; also called alpha-Pinene monooxygenase; not balanced as written (CI:-2)
R06465 (rxn04326): NADPH + O2 + 6,8a-Seco-6,8a-deoxy-5-oxoavermectin ''2a'' aglycone => H2O + NADP + H+ + 5-Oxoavermectin ''2a'' aglycone. EC 1.14.-.-; KEGG R06465; not balanced as written (CI:2)
R06467 (rxn04328): NADPH + O2 + 6,8a-Seco-6,8a-deoxy-5-oxoavermectin ''1a'' aglycone => H2O + NADP + H+ + 5-Oxoavermectin ''1a'' aglycone. EC 1.14.-.-; KEGG R06467; not balanced as written (CI:2)
R06468 (rxn04329): NADPH + O2 + 6,8a-Seco-6,8a-deoxy-5-oxoavermectin ''2b'' aglycone => H2O + NADP + H+ + 5-Oxoavermectin ''2b'' aglycone. EC 1.14.-.-; KEGG R06468; not balanced as written (CI:2)
R06470 (rxn04331): NADPH + O2 + 6,8a-Seco-6,8a-deoxy-5-oxoavermectin ''1b'' aglycone => H2O + NADP + H+ + 5-Oxoavermectin ''1b'' aglycone. EC 1.14.-.-; KEGG R06470; not balanced as written (CI:2)
Sphinganine, NADPH: oxygen oxidoreductase (4-hydroxylating) (rxn04381): NADPH + O2 + H+ + Sphinganine => H2O + NADP + Phytosphingosine. EC 1.14.-.-, 1.14.13.169; KEGG R06525; MetaCyc RXN3O-1380; BiGG PSPHS, SUR2; also called Phytosphingosine synthesis; Sphingolipid C4-hydroxylase SUR2; dihydrospingosine C-4 hydroxylase; sphinganine, NADPH: oxygen oxidoreductase (C4-hydroxylating)
R06883 (rxn04692): NADH + O2 + H+ + Bisphenol A => H2O + NAD + 1,2-Bis(4-hydroxyphenyl)-2-propanol. EC 1.14.-.-; KEGG R06883
R06888 (rxn04697): NADH + O2 + H+ + 2,2-Bis(4-hydroxyphenyl)-1-propanol => H2O + NAD + 2,3-Bis(4-hydroxyphenyl)-1,2-propanediol. EC 1.14.-.-; KEGG R06888
lycopene beta cyclase (LYC) (rxn06793): H+ + Neurosporene + A <=> beta-Zeacarotene + AH2. EC 1.14.-.-; not balanced as written (MI:H:-1/N:-1/R:-1|CI:-1)
cytochrome P450, putative (rxn06925): O2 + 2 H+ + Fluorene + 2 e- <=> H2O + 9-Fluorenol. EC 1.14.-.-; KEGG R05494; not balanced as written (MI:R:-2|CI:-2)
alpha-Pinene dehydrogenase (rxn07105): alpha-Pinene + AH2 <=> H2O + Myrtenol + A. EC 1.14.-.-; KEGG R06401; not balanced as written (MI:H:2/N:1/O:2/R:1)
R06519 (rxn07109): O2 + Dihydroceramide + AH2 <=> 2 H2O + Ceramide + A. EC 1.14.-.-; KEGG R06519; not balanced as written (MI:H:2/N:1/R:1)
6-Deoxo-cathasterone:brassinosteroid C23alpha-hydroxylase (rxn07275): O2 + AH2 + Cathasterone <=> H2O + A + Teasterone. EC 1.14.-.-; KEGG R07431; not balanced as written (MI:H:2/N:1/R:1)
Teasterone:brassinosteroid C3-oxidoreductase (rxn07277): Teasterone => 2 H+ + 3-Dehydroteasterone. EC 1.14.-.-; dG'0 -11.3 +/- 0.6 kcal/mol (eQuilibrator); KEGG R07444; MetaCyc RXN-717; not balanced as written (CI:2)
6-Deoxocathasterone:brassinosteroid C23alpha-hydroxylase (rxn07281): O2 + 2 H+ + 6-Deoxocathasterone => H2O + 6-Deoxoteasterone. EC 1.14.-.-; KEGG R07448; MetaCyc RXN-774; not balanced as written (CI:-2)
6-Deoxoteasterone:brassinosteroid C3-oxidoreductase (rxn07282): 6-Deoxoteasterone => 2 H+ + 3-Dehydro-6-deoxoteasterone. EC 1.14.-.-; dG'0 -11.3 +/- 0.6 kcal/mol (eQuilibrator); KEGG R07449; MetaCyc RXN-775; not balanced as written (CI:2)
6-Deoxocastasterone:brassinosteroid C6-oxidase (rxn07283): O2 + 2 H+ + 6-Deoxocastasterone => H2O + 6alpha-Hydroxy-castasterone. EC 1.14.-.-; KEGG R07450; MetaCyc RXN-778; not balanced as written (CI:-2)
R07451 (rxn07284): 6alpha-Hydroxy-castasterone => 2 H+ + Castasterone. EC 1.14.-.-; dG'0 -11.3 +/- 0.6 kcal/mol (eQuilibrator); KEGG R07451; MetaCyc RXN-779; not balanced as written (CI:2)
6-Deoxoteasterone:brassinosteroid C6-oxidase (rxn07288): O2 + 6-Deoxoteasterone => H2O + Teasterone. EC 1.14.-.-; KEGG R07455
3-Dehydro-6-deoxoteasterone:brassinosteroid C6-oxidase (rxn07289): O2 + 3-Dehydro-6-deoxoteasterone => H2O + 3-Dehydroteasterone. EC 1.14.-.-; KEGG R07457
6-Deoxotyphasterol:brassinosteroid C6-oxidase (rxn07290): O2 + 6-Deoxotyphasterol => H2O + Typhasterol. EC 1.14.-.-; KEGG R07458; MetaCyc RXN-4241
R07471 (rxn07303): Castasterone => Brassinolide. EC 1.14.-.-; KEGG R07471; not balanced as written (MI:O:1)
rxn07501 (rxn07501): 2 H+ + Anthracene-9,10-dihydrodiol => 2 H2O + Anthracene. EC 1.14.-.-; not balanced as written (CI:2)
R07697 (rxn07511): O2 + Phenylboronic acid => H2O + Phenol. EC 1.14.-.-; KEGG R07697; also called CYP78A8 (cytochrome P450, family 78, subfamily A, polypeptide 8); oxygen binding; not balanced as written (MI:B:-1/H:1/O:-2)
aniline dioxygenase (rxn07514): O2 + 3 H+ + Aniline => NH3 + Catechol. EC 1.14.-.-; KEGG R07700; not balanced as written (CI:-2)
nitrobenzene 1,2-dioxygenase (rxn07520): O2 + 2 H+ + Nitrobenzol => Nitrite + Catechol. EC 1.14.-.-; KEGG R07706; MetaCyc RXN-3661; not balanced as written (CI:-2)
R07793 (rxn07600): O2 + 3 H+ + 4-Chloroaniline => NH3 + 4-Chlorocatechol. EC 1.14.-.-; KEGG R07793; not balanced as written (CI:-2)
R08143 (rxn11529): 20-Hydroxyecdysone => 20,26-Dihydroxyecdysone. EC 1.14.-.-; KEGG R08143; not balanced as written (MI:O:1)
fluorene,NADH:oxygen oxidoreductase (rxn11654): NADH + O2 + H+ + Fluorene => H2O + NAD + 9-Fluorenol. EC 1.14.-.-, 1.14.12.-, 1.14.12.12; KEGG R05422; MetaCyc FLUORENE-OXYGENASE-RXN
R07687 (rxn11686): O2 + 2 H+ + Anthracene + 2 e- <=> Anthracene-9,10-dihydrodiol. EC 1.14.-.-; KEGG R07687; not balanced as written (MI:R:-2|CI:-2)
indole-3-acetaldehyde-oxime,NADPH:oxidoreductase (rxn12018): NADPH + O2 + H+ + L-Cysteine + Indole-3-acetaldoxime <=> 2 H2O + NADP + S-(Indolylmethylthiohydroximoyl)-L-cysteine. EC 1.14.-.-; KEGG R08168
13-O-beta-Phenylalanoylbaccatin III 2'-hydroxylase (rxn12022): O2 + AH2 + 3'-N-Debenzoyl-2'-deoxytaxol <=> H2O + A + 3'-N-Debenzoyltaxol. EC 1.14.-.-; KEGG R08173; not balanced as written (MI:H:2/N:1/R:1)
6-methylpretetramide,NADPH:oxygen oxidoreductase (4-hydroxylating) (rxn14053): NADPH + O2 + H+ + 6-Methylpretetramide => H2O + NADP + 4-Hydroxy-6-methylpretetramide. EC 1.14.-.-, 1.14.13.232; KEGG R05463; MetaCyc RXN-17981; Rhea 50008, 50009, 50010, 50011
aldoxime,NADPH:oxygen oxidoreductase (adding cysteine) (rxn14064): NADPH + O2 + L-Cysteine + Aldoxime <=> 2 H2O + NADP + S-Alkyl-thiohydroximate. EC 1.14.-.-; KEGG R08685
alpha-Pinene monooxygenase (rxn14086): O2 + 2 H+ + alpha-Pinene + 2 e- <=> H2O + Pinocarveol. EC 1.14.-.-; KEGG R06404; not balanced as written (MI:R:-2|CI:-2)
indole-3-acetaldehyde-oxime,NADPH:oxidoreductase (rxn14107): NADPH + O2 + H+ + 3-Indoleacetaldoxime <=> H2O + NADP + IAOx N-oxide. EC 1.14.-.-; KEGG R08607
ascorbate:acceptor oxidoreductase (rxn14195): 2 L-Ascorbate + A <=> 2 Ascorbate radical + AH2. EC 1.14.-.-; KEGG R00645; not balanced as written (MI:H:-4/N:-1/R:-1|CI:-2)
parathion oxidoreductase (rxn14251): DNTP => Paraoxon. EC 1.14.-.-; KEGG R08579; not balanced as written (MI:O:1/S:-1)
(Z)-phenylacetaldehyde-oxime,NADPH:oxygen oxidoreductase (adding cysteine) (rxn14259): NADPH + O2 + H+ + L-Cysteine + (Z)-Phenylacetaldehyde oxime => 2 H2O + NADP + S-(Phenylacetothiohydroximoyl)-L-cysteine. EC 1.14.-.-; KEGG R08653; MetaCyc RXN-4603; also called (Z)-phenylacetaldehyde-oxime,NADPH:oxygen oxidoreductase (addingcysteine)
4-methylthiobutanaldoxime,NADPH:oxygen oxidoreductase (adding cysteine) (rxn14273): NADPH + O2 + H+ + L-Cysteine + 4-Methylthiobutanaldoxime => 2 H2O + NADP + S-(4-Methylthiobutylthiohydroximoyl)-L-cysteine. EC 1.14.-.-; KEGG R08666; also called 4-methylthiobutanaldoxime,NADPH:oxygen oxidoreductase (addingcysteine)
4-hydroxy-6-methylpretetramide,NADPH:oxygen oxidoreductase (12a-hydroxylating) (rxn14292): NADPH + O2 + H+ + 4-Hydroxy-6-methylpretetramide => H2O + NADP + 4-Dedimethylamino-4-oxo-anhydrotetracycline. EC 1.14.-.-, 1.14.13.233; KEGG R05462; MetaCyc RXN-17980; Rhea 50356, 50357, 50358, 50359; also called 4-hydroxy-6-methylpretetramide,NADPH:oxygen oxidoreductase(12a-hydroxylating)
(Z)-4-hydroxyphenylacetaldehyde-oxime,NADPH:oxygen oxidoreductase (adding cysteine) (rxn14331): NADPH + O2 + H+ + L-Cysteine + (Z)-4-Hydroxyphenylacetaldehyde-oxime => 2 H2O + NADP + S-(Hydroxyphenylacetothiohydroximoyl)-L-cysteine. EC 1.14.-.-; KEGG R08659; also called (Z)-4-hydroxyphenylacetaldehyde-oxime,NADPH:oxygen oxidoreductase(adding cysteine)
alpha-Pinene dehydrogenase (rxn15608): (+)-alpha-Pinene + AH2 <=> H2O + Myrtenol + A. EC 1.14.-.-; KEGG R06401; not balanced as written (MI:H:2/N:1/O:2/R:1)
alpha-Pinene dehydrogenase (rxn15609): alpha-Pinene + AH2 <=> H2O + Myrtenol + A. EC 1.14.-.-; KEGG R06401; not balanced as written (MI:H:2/N:1/O:2/R:1); obsolete duplicate of rxn07105
alpha-Pinene monooxygenase (rxn15610): O2 + 2 H+ + (+)-alpha-Pinene + 2 e- <=> H2O + Pinocarveol. EC 1.14.-.-; KEGG R06404; not balanced as written (MI:R:-2|CI:-2)
alpha-Pinene monooxygenase (rxn15611): O2 + 2 H+ + alpha-Pinene + 2 e- <=> H2O + Pinocarveol. EC 1.14.-.-; KEGG R06404; not balanced as written (MI:R:-2|CI:-2); obsolete duplicate of rxn14086
R08589 (rxn15755): 1,4-Dihydroxy-6-naphthoate => Cyclic de-hypoxanthine futalosine. EC 1.14.-.-; KEGG R08589; not balanced as written (MI:C:-3/H:-6/O:-3)
R09102 (rxn15967): Bis(4-hydroxyphenyl)methane => Bis(4-hydroxyphenyl)methanol. EC 1.14.-.-; KEGG R09102; not balanced as written (MI:O:1)
R09104 (rxn15969): 4,4'-Dihydroxybenzophenone => 4-Hydroxyphenyl-4-hydroxybenzoate. EC 1.14.-.-; KEGG R09104; not balanced as written (MI:O:1)
R09146 (rxn16008): TCE => Chloral. EC 1.14.-.-; KEGG R09146; not balanced as written (MI:O:1)
R09147 (rxn16009): TCE => TCE epoxide. EC 1.14.-.-; KEGG R09147; not balanced as written (MI:O:1)
R09161 (rxn16023): O2 + 2 H+ + Pyrene => cis-4,5-Dihydroxy-4,5-dihydropyrene. EC 1.14.-.-; KEGG R09161; not balanced as written (CI:-2)
R09167 (rxn16029): O2 + 2 H+ + Pyrene => H2O + Pyrene-4,5-oxide. EC 1.14.-.-; KEGG R09167; not balanced as written (CI:-2)
R09169 (rxn16031): O2 + 2 H+ + Pyrene => H2O + Pyrene-1,2-oxide. EC 1.14.-.-; KEGG R09169; not balanced as written (CI:-2)
R09171 (rxn16033): O2 + 2 H+ + 1-Hydroxypyrene => H2O + 1-Hydroxypyrene-6,7-oxide. EC 1.14.-.-; KEGG R09171; not balanced as written (CI:-2)
R09174 (rxn16036): O2 + 2 H+ + 1-Hydroxypyrene => H2O + 1-Hydroxypyrene-7,8-oxide. EC 1.14.-.-; KEGG R09174; not balanced as written (CI:-2)
R09178 (rxn16040): O2 + 2 H+ + 1-Methoxypyrene => H2O + 1-Methoxypyrene-6,7-oxide. EC 1.14.-.-; KEGG R09178; not balanced as written (CI:-2)
R09190 (rxn16052): 2 NADPH + 2 O2 + 2 H+ + 6-Methylpretetramide => 2 H2O + 2 NADP + 4-Dedimethylamino-4-oxo-anhydrotetracycline. EC 1.14.-.-; KEGG R09190
R09210 (rxn16072): O2 + Benzpyrene <=> Benzo[a]pyrene-11,12-epoxide. EC 1.14.-.-; KEGG R09210; not balanced as written (MI:O:-1)
Hexadecanoic acid:fatty acid omega-hydroxylase (rxn16289): NADPH + O2 + H+ + Palmitate => H2O + NADP + 16-Hydroxypalmitate. EC 1.14.-.-, 1.14.13.-; KEGG R09451; MetaCyc RXN-1061
oleate,NADPH:oxygen oxidoreductase (18-hydroxylating) (rxn16290): NADPH + O2 + H+ + Oleate => H2O + NADP + 18-Hydroxyoleate. EC 1.14.-.-; KEGG R09452
cis-9,10-epoxystearate,NADPH:oxygen oxidoreductase (18-hydroxylating) (rxn16291): NADPH + O2 + H+ + cis-9,10-Epoxystearic acid => H2O + NADP + 9,10-Epoxy-18-hydroxystearate. EC 1.14.-.-, 1.14.13.-; KEGG R09453; MetaCyc RXN-9805
docosanoate,NADPH:oxygen oxidoreductase (22-hydroxylating) (rxn16292): NADPH + O2 + H+ + Docosanoate => H2O + NADP + 22-Hydroxydocosanoate. EC 1.14.-.-; KEGG R09454
16-hydroxypalmitate,NADPH:oxygen oxidoreductase (10-hydroxylating) (rxn16298): NADPH + O2 + H+ + 16-Hydroxypalmitate => H2O + NADP + 10,16-Dihydroxyhexadecanoic acid. EC 1.14.-.-; KEGG R09460; MetaCyc RXN-1062
9,10-dihydroxystearate,NADPH:oxygen oxidoreductase (18-hydroxylating) (rxn16299): NADPH + O2 + H+ + 9,10-Dihydroxystearate => H2O + NADP + 9,10,18-Trihydroxystearate. EC 1.14.-.-; KEGG R09461
9,10-dihydroxystearate,NADPH:oxygen oxidoreductase (18-hydroxylating) (rxn16300): NADPH + O2 + H+ + 9,10-Dihydroxystearic acid => H2O + NADP + 9,10,18-Trihydroxystearate. EC 1.14.-.-, 1.14.13.-; KEGG R09461; MetaCyc RXN-9807
9,10-dihydroxystearate,NADPH:oxygen oxidoreductase (18-hydroxylating) (rxn16301): NADPH + O2 + H+ + (9S,10S)-9,10-Dihydroxyoctadecanoate => H2O + NADP + 9,10,18-Trihydroxystearate. EC 1.14.-.-; KEGG R09461
R09761 (rxn16605): Castasterone => 26-Hydroxycastasterone. EC 1.14.-.-; KEGG R09761; not balanced as written (MI:O:1)
R09762 (rxn16606): Brassinolide => 26-Hydroxybrassinolide. EC 1.14.-.-; KEGG R09762; not balanced as written (MI:O:1)
2-octaprenyl-3-methyl-6-methoxy-1,4-benzoquinol hydroxylase (rxn20472): O2 + 2-Octaprenyl3-methyl-6-methoxy- 1,4-benzoquinol + Donor-H2 <=> H2O + 2-Octaprenyl-3-methyl-5-hydroxy-6-methoxy-1,4-benzoquinone + Acceptor. EC 1.14.-.-, 1.14.99.60; MetaCyc OCTAPRENYL-METHYL-METHOXY-BENZOQ-OH-RXN; not balanced as written (CPDFORMERROR)
R421-RXN.c (rxn20720): NADH + O2 + H+ + 2-adamantanone => H2O + NAD + 5-hydroxyadamantan-2-one. EC 1.14.-.-; MetaCyc R421-RXN
R424-RXN.c (rxn20723): NADH + O2 + H+ + 4-oxahomoadamantan-5-one => H2O + NAD + 1-hydroxy-4-oxahomoadamantan-5-one. EC 1.14.-.-; MetaCyc R424-RXN
RXN-1061.v (rxn20968): NADPH + O2 + H+ + Palmitate => H2O + NADP + 16-Hydroxypalmitate. EC 1.14.-.-, 1.14.13.-; KEGG R09451; MetaCyc RXN-1061; also called Hexadecanoic acid:fatty acid omega-hydroxylase; obsolete duplicate of rxn16289, rxn37696
RXN-11260.c (rxn21585): 3 O2 + N1,N5,N10-Tricoumaroyl spermidine + 3 Donor-H2 <=> 3 H2O + N1,N5,N10-Tricaffeoyl spermidine + 3 Acceptor. EC 1.14.-.-; MetaCyc RXN-11260; not balanced as written (CPDFORMERROR)
RXN-11262.c (rxn21587): 3 O2 + N1,N5,N10-Triferuloyl spermidine + 3 Donor-H2 <=> 3 H2O + N1,N5,N10-Tri-(hydroxyferuloyl)-spermidine + 3 Acceptor. EC 1.14.-.-; MetaCyc RXN-11262; not balanced as written (CPDFORMERROR)
RXN-11385.c (rxn21753): O2 + H+ + Gibberellin A4 + NADH-P-OR-NOP <=> H2O + 16alpha, 17-epoxy GA4 + NAD-P-OR-NOP. EC 1.14.-.-; MetaCyc RXN-11385
RXN-11385.r (rxn21756): O2 + H+ + Gibberellin A4 + NADH-P-OR-NOP <=> H2O + 16alpha, 17-epoxy GA4 + NAD-P-OR-NOP. EC 1.14.-.-; MetaCyc RXN-11385; obsolete duplicate of rxn21753
RXN-11387.c (rxn21760): O2 + H+ + Gibberellin A12 + NADH-P-OR-NOP <=> H2O + 16alpha, 17-epoxy GA12 + NAD-P-OR-NOP. EC 1.14.-.-; MetaCyc RXN-11387
RXN-11387.r (rxn21763): O2 + H+ + Gibberellin A12 + NADH-P-OR-NOP <=> H2O + 16alpha, 17-epoxy GA12 + NAD-P-OR-NOP. EC 1.14.-.-; MetaCyc RXN-11387; obsolete duplicate of rxn21760
RXN-11388.c (rxn21766): O2 + H+ + Gibberellin A9 + NADH-P-OR-NOP <=> H2O + 16alpha, 17-epoxy GA9 + NAD-P-OR-NOP. EC 1.14.-.-; MetaCyc RXN-11388
RXN-11388.r (rxn21769): O2 + H+ + Gibberellin A9 + NADH-P-OR-NOP <=> H2O + 16alpha, 17-epoxy GA9 + NAD-P-OR-NOP. EC 1.14.-.-; MetaCyc RXN-11388; obsolete duplicate of rxn21766
RXN-11704.c (rxn22061): 2-O-beta-glucopyranosylsalicylic acid => 2,5-dihydroxybenzoate 2-O-beta-D-glucoside. EC 1.14.-.-; MetaCyc RXN-11704; not balanced as written (MI:O:1)
RXN-12828.c (rxn23195): O2 + Solavetivone + Donor-H2 <=> H2O + Acceptor + 15-hydroxysolavetivone. EC 1.14.-.-; MetaCyc RXN-12828; not balanced as written (CPDFORMERROR)
RXN-4845.c (rxn24018): O2 + Lubimin + Donor-H2 <=> H2O + Acceptor + 3-hydroxylubimin. EC 1.14.-.-, 1.14.99.-; MetaCyc RXN-4845; not balanced as written (CPDFORMERROR)
RXN-713.c (rxn24247): O2 + Campestanol + Donor-H2 <=> H2O + 6alpha-Hydroxycampestanol + Acceptor. EC 1.14.-.-; MetaCyc RXN-713; not balanced as written (CPDFORMERROR)
RXN-716.c (rxn24250): O2 + Cathasterone + Donor-H2 <=> H2O + Teasterone + Acceptor. EC 1.14.-.-; MetaCyc RXN-716; not balanced as written (CPDFORMERROR)
RXN-719.c (rxn24256): O2 + Typhasterol + Donor-H2 <=> H2O + Castasterone + Acceptor. EC 1.14.-.-; MetaCyc RXN-719; not balanced as written (CPDFORMERROR)
RXN-719.v (rxn24257): O2 + Typhasterol + Donor-H2 <=> H2O + Castasterone + Acceptor. EC 1.14.-.-; MetaCyc RXN-719; not balanced as written (CPDFORMERROR); obsolete duplicate of rxn24256
RXN-7619.c (rxn24332): NADPH + O2 + Gibberellin A14 => NADP + CO2 + 4 H+ + Gibberellin A4. EC 1.14.-.-; MetaCyc RXN-7619; not balanced as written (CI:6)
RXN-7624.c (rxn24334): NADPH + O2 + Gibberellin A12 => NADP + CO2 + 4 H+ + Gibberellin A9. EC 1.14.-.-; MetaCyc RXN-7624; not balanced as written (CI:6)
RXN-8737.c (rxn25115): NADPH + O2 + H+ + Deoxypodophyllotoxin => H2O + NADP + Podophyllotoxin. EC 1.14.-.-; MetaCyc RXN-8737
RXN-9236.c (rxn25464): O2 + 6-methoxy-3-methyl-2-all-trans-decaprenyl-1,4-benzoquinol + Donor-H2 <=> H2O + Acceptor + 3-demethylubiquinol-10. EC 1.14.-.-; MetaCyc RXN-9236; not balanced as written (CPDFORMERROR)
RXN-9243.c (rxn25469): NADH + O2 + H+ + 2-nonaprenyl-3-methyl-6-methoxy-1,4-benzoquinol => H2O + NAD + 3-demethylubiquinol-9. EC 1.14.-.-; MetaCyc RXN-9243
RXN-9805.v (rxn25851): NADPH + O2 + H+ + cis-9,10-Epoxystearic acid => H2O + NADP + 9,10-Epoxy-18-hydroxystearate. EC 1.14.-.-, 1.14.13.-; KEGG R09453; MetaCyc RXN-9805; also called cis-9,10-epoxystearate,NADPH:oxygen oxidoreductase (18-hydroxylating); obsolete duplicate of rxn16291
RXN-9807.v (rxn25853): NADPH + O2 + H+ + 9,10-Dihydroxystearic acid => H2O + NADP + 9,10,18-Trihydroxystearate. EC 1.14.-.-, 1.14.13.-; KEGG R09461; MetaCyc RXN-9807; also called 9,10-dihydroxystearate,NADPH:oxygen oxidoreductase (18-hydroxylating); obsolete duplicate of rxn16300
dihydrospingosine C-4 hydroxylase (rxn26738): NADPH + O2 + H+ + Sphinganine => H2O + NADP + Phytosphingosine. EC 1.14.-.-, 1.14.13.169; KEGG R06525; MetaCyc RXN3O-1380; BiGG PSPHS, SUR2; also called Phytosphingosine synthesis; Sphinganine, NADPH: oxygen oxidoreductase (4-hydroxylating); Sphingolipid C4-hydroxylase SUR2; sphinganine, NADPH: oxygen oxidoreductase (C4-hydroxylating); obsolete duplicate of rxn04381
RXN3O-75.c (rxn26751): O2 + 2-hexaprenyl-3-methyl-6-methoxy-1,4-benzoquinol + Donor-H2 <=> H2O + 2-hexaprenyl-3-methyl-5-hydroxy-6-methoxy-1,4-benzoquinol + Acceptor. EC 1.14.-.-; MetaCyc RXN3O-75; not balanced as written (CPDFORMERROR)
RXN2GG-5222.c (rxn28816): CPD2GG-5266 <=> bayogenin. EC 1.14.-.-; not balanced as written (MI:H:-2/O:4)
RXN2GG-5234.c (rxn28825): CPD2GG-5266 <=> soyasapogenol E. EC 1.14.-.-; not balanced as written (MI:H:-2/O:2)
RXN2GG-5242.c (rxn28826): CPD2GG-5266 <=> CPD2GG-5240. EC 1.14.-.-; not balanced as written (MI:H:-4/O:5)
RXN2GG-5251.c (rxn28827): CPD2GG-5266 <=> (3-beta,4-alpha)-3,23-Dihydroxyolean-12-en-28-oic acid. EC 1.14.-.-; not balanced as written (MI:H:-3/O:3|CI:-1)
RXN2GG-5354.c (rxn28831): CPD2GG-5266 <=> soyasapogenol B. EC 1.14.-.-; not balanced as written (MI:O:2)
RXN-4241 (rxn30826): O2 + 6-Deoxotyphasterol => H2O + Typhasterol. EC 1.14.-.-; KEGG R07458; MetaCyc RXN-4241; also called 6-Deoxotyphasterol:brassinosteroid C6-oxidase; obsolete duplicate of rxn07290
lycopene beta cyclase (LYC) (rxn31246): H+ + gamma-Carotene + AH2 <=> beta-Carotene + A. EC 1.14.-.-; not balanced as written (MI:H:-1/N:1/R:1|CI:-1)
CYP78A8 (cytochrome P450, family 78, subfamily A, polypeptide 8); oxygen binding (rxn31345): O2 + Phenylboronic acid => H2O + Phenol. EC 1.14.-.-; KEGG R07697; also called CYP78A8 (cytochrome P450, family 78, subfamily A, polypeptide 8); oxygen binding; not balanced as written (MI:B:-1/H:1/O:-2); obsolete duplicate of rxn07511
6-Deoxocathasterone:brassinosteroid C23alpha-hydroxylase (rxn32218): O2 + 2 H+ + 6-Deoxocathasterone => H2O + 6-Deoxoteasterone. EC 1.14.-.-; KEGG R07448; MetaCyc RXN-774; not balanced as written (CI:-2); obsolete duplicate of rxn07281, rxn32219
6-Deoxocathasterone:brassinosteroid C23alpha-hydroxylase (rxn32219): O2 + 2 H+ + 6-Deoxocathasterone => H2O + 6-Deoxoteasterone. EC 1.14.-.-; KEGG R07448; MetaCyc RXN-774; not balanced as written (CI:-2); obsolete duplicate of rxn07281, rxn32218
- (rxn33025): H2O + 3-epi-6-Deoxocathasterone <=> 2 H+ + 6-Deoxotyphasterol. EC 1.14.-.-; dG'0 1.5 +/- 0.4 kcal/mol (eQuilibrator); not balanced as written (CI:2)
- (rxn33027): H2O + 3-epi-6-Deoxocathasterone <=> 2 H+ + 6-Deoxotyphasterol. EC 1.14.-.-; dG'0 1.5 +/- 0.4 kcal/mol (eQuilibrator); not balanced as written (CI:2); obsolete duplicate of rxn33025, rxn33028
- (rxn33028): H2O + 3-epi-6-Deoxocathasterone <=> 2 H+ + 6-Deoxotyphasterol. EC 1.14.-.-; dG'0 1.5 +/- 0.4 kcal/mol (eQuilibrator); not balanced as written (CI:2); obsolete duplicate of rxn33025, rxn33027
6-Deoxoteasterone:brassinosteroid C3-oxidoreductase (rxn33074): 6-Deoxoteasterone => 2 H+ + 3-Dehydro-6-deoxoteasterone. EC 1.14.-.-; dG'0 -11.3 +/- 0.6 kcal/mol (eQuilibrator); KEGG R07449; MetaCyc RXN-775; not balanced as written (CI:2); obsolete duplicate of rxn07282, rxn33075, rxn33077
6-Deoxoteasterone:brassinosteroid C3-oxidoreductase (rxn33075): 6-Deoxoteasterone => 2 H+ + 3-Dehydro-6-deoxoteasterone. EC 1.14.-.-; dG'0 -11.3 +/- 0.6 kcal/mol (eQuilibrator); KEGG R07449; MetaCyc RXN-775; not balanced as written (CI:2); obsolete duplicate of rxn07282, rxn33074, rxn33077
6-Deoxoteasterone:brassinosteroid C3-oxidoreductase (rxn33077): 6-Deoxoteasterone => 2 H+ + 3-Dehydro-6-deoxoteasterone. EC 1.14.-.-; dG'0 -11.3 +/- 0.6 kcal/mol (eQuilibrator); KEGG R07449; MetaCyc RXN-775; not balanced as written (CI:2); obsolete duplicate of rxn07282, rxn33074, rxn33075
- (rxn33293): H2O + 22alpha-Hydroxy-campest-4-en-3-one <=> 2 H+ + (22R,23R)-22,23-Dihydroxy-campest-4-en-3-one. EC 1.14.-.-; dG'0 1.5 +/- 0.4 kcal/mol (eQuilibrator); not balanced as written (CI:2)
- (rxn33294): H2O + 22alpha-Hydroxy-campest-4-en-3-one <=> 2 H+ + (22R,23R)-22,23-Dihydroxy-campest-4-en-3-one. EC 1.14.-.-; dG'0 1.5 +/- 0.4 kcal/mol (eQuilibrator); not balanced as written (CI:2); obsolete duplicate of rxn33293
- (rxn33544): H2O + 22alpha-Hydroxy-campesterol <=> 2 H+ + (22R,23R)-22,23-Dihydroxycampesterol. EC 1.14.-.-; dG'0 1.5 +/- 0.4 kcal/mol (eQuilibrator); not balanced as written (CI:2)
- (rxn33547): H2O + 22alpha-Hydroxy-campesterol <=> 2 H+ + (22R,23R)-22,23-Dihydroxycampesterol. EC 1.14.-.-; dG'0 1.5 +/- 0.4 kcal/mol (eQuilibrator); not balanced as written (CI:2); obsolete duplicate of rxn33544
- (rxn33771): H2O + 22alpha-Hydroxy-5alpha-campestan-3-one <=> 2 H+ + 3-Dehydro-6-deoxoteasterone. EC 1.14.-.-; dG'0 1.5 +/- 0.4 kcal/mol (eQuilibrator); not balanced as written (CI:2)
- (rxn33801): H2O + 22alpha-Hydroxy-5alpha-campestan-3-one <=> 2 H+ + 3-Dehydro-6-deoxoteasterone. EC 1.14.-.-; dG'0 1.5 +/- 0.4 kcal/mol (eQuilibrator); not balanced as written (CI:2); obsolete duplicate of rxn33771
RXN-11385.c.metaexp.NADP_NADPH (rxn37063): NADPH + O2 + H+ + Gibberellin A4 => H2O + NADP + 16alpha, 17-epoxy GA4. EC 1.14.-.-; MetaCyc RXN-11385
RXN-11385.c.metaexp.NAD_NADH (rxn37064): NADH + O2 + H+ + Gibberellin A4 => H2O + NAD + 16alpha, 17-epoxy GA4. EC 1.14.-.-; MetaCyc RXN-11385
RXN-11385.r.metaexp.NADP_NADPH (rxn37065): NADPH + O2 + H+ + Gibberellin A4 => H2O + NADP + 16alpha, 17-epoxy GA4. EC 1.14.-.-; MetaCyc RXN-11385; obsolete duplicate of rxn37063
RXN-11385.r.metaexp.NAD_NADH (rxn37066): NADH + O2 + H+ + Gibberellin A4 => H2O + NAD + 16alpha, 17-epoxy GA4. EC 1.14.-.-; MetaCyc RXN-11385; obsolete duplicate of rxn37064
RXN-11387.c.metaexp.NADP_NADPH (rxn37067): NADPH + O2 + H+ + Gibberellin A12 => H2O + NADP + 16alpha, 17-epoxy GA12. EC 1.14.-.-; MetaCyc RXN-11387
RXN-11387.c.metaexp.NAD_NADH (rxn37068): NADH + O2 + H+ + Gibberellin A12 => H2O + NAD + 16alpha, 17-epoxy GA12. EC 1.14.-.-; MetaCyc RXN-11387
RXN-11387.r.metaexp.NADP_NADPH (rxn37069): NADPH + O2 + H+ + Gibberellin A12 => H2O + NADP + 16alpha, 17-epoxy GA12. EC 1.14.-.-; MetaCyc RXN-11387; obsolete duplicate of rxn37067
RXN-11387.r.metaexp.NAD_NADH (rxn37070): NADH + O2 + H+ + Gibberellin A12 => H2O + NAD + 16alpha, 17-epoxy GA12. EC 1.14.-.-; MetaCyc RXN-11387; obsolete duplicate of rxn37068
RXN-11388.c.metaexp.NADP_NADPH (rxn37071): NADPH + O2 + H+ + Gibberellin A9 => H2O + NADP + 16alpha, 17-epoxy GA9. EC 1.14.-.-; MetaCyc RXN-11388
RXN-11388.c.metaexp.NAD_NADH (rxn37072): NADH + O2 + H+ + Gibberellin A9 => H2O + NAD + 16alpha, 17-epoxy GA9. EC 1.14.-.-; MetaCyc RXN-11388
RXN-11388.r.metaexp.NADP_NADPH (rxn37073): NADPH + O2 + H+ + Gibberellin A9 => H2O + NADP + 16alpha, 17-epoxy GA9. EC 1.14.-.-; MetaCyc RXN-11388; obsolete duplicate of rxn37071
RXN-11388.r.metaexp.NAD_NADH (rxn37074): NADH + O2 + H+ + Gibberellin A9 => H2O + NAD + 16alpha, 17-epoxy GA9. EC 1.14.-.-; MetaCyc RXN-11388; obsolete duplicate of rxn37072
RXN-1061.r (rxn37696): NADPH + O2 + H+ + Palmitate => H2O + NADP + 16-Hydroxypalmitate. EC 1.14.-.-, 1.14.13.-; KEGG R09451; MetaCyc RXN-1061; also called Hexadecanoic acid:fatty acid omega-hydroxylase; obsolete duplicate of rxn16289, rxn20968